Pathway figure: Most of the studies on Nrf2 and obesity-metabolic syndrome have focused on liver and white adipose tissue
Paper: New Player on An Old Field; the Keap1/Nrf2 Pathway as a Target for Treatment of Type 2 Diabetes and Metabolic Syndrome. Dionysios V Chartoumpekis, et al. Curr Diabetes Rev. 2013 Mar;9(2):137-145. PMC3601410, F2
Text mining of the figure suggests these Homo sapiens genes: RXRA, AHR, FAS, FGF21, SREBF1, NOTCH1, FABP4

Caption: Most of the studies on Nrf2 and obesity-metabolic syndrome have focused on liver and white adipose tissue. Nrf2 has been shown to induce metabolic regulators (such as PPARγ, C/EBPβ, AHR in adipose tissue and SHP in the liver) or to repress other ones (such as FGF21, ATP citrate lyase). The exact molecular mechanisms of the majority of these interactions as well as their physiological significance are not clear yet.→denotes induction, --| denotes repression.Nrf2; nuclear erythroid factor 2 like 2, PPARγ;peroxisome proliferator-activated receptor gamma, RXRα;retinoid X receptor alpha, C/EBPβ; CCAAT/enhancer-binding protein beta, AHR;aryl hydrocarbon receptor, FGF21;fibroblast growth factor 21, FABP4; fatty acid binding protein 4, SREBF-1;sterol regulatory element binding transcription factor 1,FAS;fatty acid synthase, ADRP;adipose differentiation-related protein, SHP;small heterodimer partner, FA;fatty acid.
